Target: RUSF1
Organism: Homo sapiens
Identifier: Q96GQ5
Protein name: RUS family member 1

Regulation collected from pathway and interaction resources:
1. Binding partners, no direction known: IFNGR1 [HuRI, IntAct; PMID 32296183]

Intercellular roles and location: intracellular, transmembrane, transmembrane predicted